Cybb (MGI:MGI:88574)
Organism: Mus musculus
Type: Gene Ontology causal activity model

Annotated activities:
- Cybb acts causally upstream of or within hydrogen peroxide biosynthetic process (occurs in T cell) [PMID 15258578]
- Cybb has superoxide-generating NAD(P)H oxidase activity [PMID 22493499]
Other statements:
- Cybb (located in cytoplasm (part of arteriole endothelium; part of blood vessel endothelial cell)) [PMID 15499027]
- Cybb (located in cytoplasm (part of cerebral cortex; part of blood vessel endothelial cell)) [PMID 15499027]
- Cybb (located in cytoplasm) [PMID 15850784]
- Cybb (located in mitochondrion (part of brain)) [PMID 14651853]
- Cybb (located in mitochondrion (part of liver)) [PMID 14651853]
- Cybb (located in mitochondrion (part of metanephros)) [PMID 14651853]
- Cybb (located in plasma membrane (part of blood vessel endothelial cell; part of arteriole endothelium)) [PMID 15499027]
- Cybb (located in plasma membrane (part of blood vessel endothelial cell; part of cerebral cortex)) [PMID 15499027]